Pathway figure: PU.1 and Notch collectively determine T vs
Paper: Mechanisms of Action of Hematopoietic Transcription Factor PU.1 in Initiation of T-Cell Development. Ellen V. Rothenberg, et al. Front Immunol. 2019;10:228. PMC6391351, F3
Possible Homo sapiens genes, matched automatically to the figure's text: NOTCH3, CSF2RA, NOTCH1, NOTCH4, SPI1, NOTCH2

Caption: PU.1 and Notch collectively determine T vs. myeloid lineage fates. (A) Notch signaling within the thymus normally constrains PU.1 effects to support early pro-T cell development while blocking alternative fates that PU.1 would otherwise promote. Notch signaling itself does not repress PU.1 expression; however, other transcription factors induced by Notch signaling eventually silence expression of Spi1 during the DN2b stage. (B) Separation of the effects of PU.1 within the T-cell pathway from effects of PU.1 to promote lineage deviation, in PU.1 gain of function experiments. A fraction of cells expressing high levels of PU.1 shift to a myeloid-like state that can be phenotypically distinguished from cells remaining within the T-cell state. This distinction is necessary to relate gain-of-function effects of PU.1 in pro-T cells to effects of loss of endogenous PU.1 in perturbation experiments. Lineage deviation is associated with a broad loss of Notch signal response in the cells, suggesting that the constraint mechanism shown in A has been overwhelmed in these cells. Biochemical mechanisms of these effects remain to be fully defined. Schematic in A, adapted from (); in B, adapted from ().
